Automatic matches of the figure's words to Homo sapiens gene names (unchecked): MCM7, TUBB, EMC3, HMGA1, SPON2, CSTB, GINS2, MGAM, MST1, RHOC, CCNA2, HJURP, TPX2, SOCS3, MAPK3, NES, HSPG2, SPC24, GGH, CDCA3, CDC25C, HMGB2, E2F1, FOXM1, CDCA5, PDGFRB, HRAS, YWHAZ, NHP2, CHAF1A, TACC3, MCM3, IGF2

Caption: DEGs PPI network complex and modular analysis. (A) Using the STRING online database, MIRDEGs were used to construct a PPI network. (B) Module I consist of 54 nodes and 121 edges. (C) Significant signaling pathway analysis of the 10 genes by Metascape. DEGs, differentially expressed genes; PPI, protein-protein interaction; MIRDEGs, modified, IGF2BP2-regulated and differentially expressed genes.
Paper: Bioinformatical identification of key genes regulated by IGF2BP2-mediated RNA N6-methyladenosine and prediction of prognosis in hepatocellular carcinoma. Qiang Wei. J Gastrointest Oncol. 2021 Aug;12(4):1773-1785. PMC8421919, F2
Pathway figure: Bioinformatical identification of key genes regulated by IGF2BP2-mediated RNA N6-methyladenosine and prediction of prognosis in hepatocellular carcinoma
